Pathway: UMP biosynthesis via de novo pathway
Organism: Salmonella paratyphi B (strain ATCC BAA-1250 / SPB7)

Class: Pyrimidine metabolism

Sub-pathway: (S)-dihydroorotate from bicarbonate
Step 2 of 3: Aspartate carbamoyltransferase catalytic subunit, gene pyrB (SPAB_05614), UniProt A9N659, EC 2.1.3.2
  carbamoyl phosphate + L-aspartate = N-carbamoyl-L-aspartate + phosphate + H(+) [RHEA:20013]
  Function: Catalyzes the condensation of carbamoyl phosphate and aspartate to form carbamoyl aspartate and inorganic phosphate, the committed step in the de novo pyrimidine nucleotide biosynthesis pathway.
  Evidence for the pathway: by sequence model
Step 3 of 3: Dihydroorotase, gene pyrC (SPAB_02367), UniProt A9N5P9, EC 3.5.2.3
  (S)-dihydroorotate + H2O = N-carbamoyl-L-aspartate + H(+) [RHEA:24296]
  Cofactors: Zn(2+)
  Function: Catalyzes the reversible cyclization of carbamoyl aspartate to dihydroorotate.
  Evidence for the pathway: by sequence model

Sub-pathway: orotate from (S)-dihydroorotate (quinone route)
Step 1 of 1: Dihydroorotate dehydrogenase (quinone), gene pyrD (SPAB_02501), UniProt A9N6Y4, EC 1.3.5.2
  (S)-dihydroorotate + a quinone = orotate + a quinol [RHEA:30187]
  Cofactors: FMN
  Location: Cell membrane; Peripheral membrane protein
  Function: Catalyzes the conversion of dihydroorotate to orotate with quinone as electron acceptor.
  Evidence for the pathway: by sequence model

Sub-pathway: UMP from orotate
Step 1 of 2: Orotate phosphoribosyltransferase, gene pyrE (SPAB_04632), UniProt A9MVN7, EC 2.4.2.10
  orotidine 5'-phosphate + diphosphate = orotate + 5-phospho-alpha-D-ribose 1-diphosphate [RHEA:10380]
  Cofactors: Mg(2+)
  Evidence for the pathway: by sequence model
